Pathway figure: Three interconnected intracellular signaling pathways in pancreatic B cells
Paper: The triggering pathway to insulin secretion: Functional similarities and differences between the human and the mouse β cells and their translational relevance. Maša Skelin Klemen, et al. Islets. 2017;9(6):109-139. PMC5710702, F1
Automatic matches of the figure's words to Homo sapiens gene names (unchecked): GIP, VIP, CCK
Automatic matches of the figure's words to Mus musculus gene names (unchecked): Gip, Vip, fa, ac, gs, Gs, Cck, Mv

Caption: The three interconnected intracellular signaling pathways in pancreatic β cells. The KATP-dependent triggering pathway is indicated in red, the metabolic and neurohormonal amplifying pathways are indicated in gray.
